A tailoring enzyme of natural product biosynthesis.

Organism: Planomonospora sp. ID82291
Cluster: biarylitide YYH (MIBiG BGC0002084)
Cofactors: Heme, Fe

Reaction 1: biaryl bond formation. Biaryl formation between Y1 and H3 of the tripeptide, cytochrome P450, Planomonospora strain ID82291
  CSCCC(N)C(=O)NC(CCCNC(=N)N)C(=O)NC(Cc1ccc(O)cc1)C(=O)NC(Cc1ccc(O)cc1)C(=O)NC(Cc1cnc[nH]1)C(=O)O => CSCCC(N)C(=O)NC(CCCNC(=N)N)C(=O)NC1Cc2ccc(O)c(c2)-c2ncc([nH]2)CC(C(=O)O)NC(=O)C(Cc2ccc(O)cc2)NC1=O (Modifies biarylitide YYH precursor MRYYH)
  reaction SMARTS: [#7:3]-[#6:4](-[#6:5](=[#8:6])-[#7:7]-[#6:8](-[#6:9]-[#6:10]1:[#6:11]:[#6:12]:[#6:13](-[#8:14]):[#6:15]:[#6:16]:1)-[#6:17](=[#8:18])-[#7:19]-[#6:20](-[#6:21](-[#8:22])=[#8:23])-[#6:24]-[#6:25]1:[n;H]:[#6:27]:[#7:28]:[#6:29]:1)-[#6:30]-[#6:31]1:[#6:32]:[#6:33]:[#6:34](-[#8:35]):[#6:36]:[#6:37]:1>>[#7:3]-[#6:4]1-[#6:30]-[#6:31]2:[#6:37]:[#6:36](:[#6:34](-[#8:35]):[#6:33]:[#6:32]:2)-[#6:27]2:[#7:28]:[#6:29]:[#6:25](:[n;H]:2)-[#6:24]-[#6:20](-[#6:21](=[#8:23])-[#8:22])-[#7:19]-[#6:17](=[#8:18])-[#6:8](-[#6:9]-[#6:10]2:[#6:16]:[#6:15]:[#6:13](-[#8:14]):[#6:12]:[#6:11]:2)-[#7:7]-[#6:5]-1=[#8:6]
  evidence: Heterologous expression; doi:10.1016/j.chembiol.2020.11.009

References: doi:10.1016/j.chembiol.2020.11.009

The enzyme is BytO, Cytochrome P450 (MITE MITE0000175; uniprot A0A891LWT6, genpept QRM13814.1).